Possible Homo sapiens genes, matched automatically to the figure's text: TGFBI, TMPRSS15, CTSB, SMAD2, SMAD3, PRSS2

Caption: Elements of the SPINK1 pathway are involved in PDAC progression. Acinar gland cells (right) of the pancreas produce trypsin, which influences the TGFβ signaling pathway in pancreatic duct cells (left). Increased expression of cathepsin B (CTSB) in acinar gland cells will cause premature activation of trypsinogen into trypsin 1/2 serine protease 1/2 (PRSS1/2), which in turn can activate elastase 1), chymotrypsin 2), kallikrein 3), carboxypeptidase 4), phospholipase 5) and colipase (CLPS, 6). Premature activation of these serine proteases will lead to injury of pancreatic cells, pancreatitis and ultimately, pancreatic cancer. Acinar gland cells also synthesize and export SPINK1, which inhibits trypsin. Thus, in acinar gland cells, SPINK1 plays a protective role by inhibiting prematurely activated trypsin thus preventing trypsin from causing cellular damage. Premature activation of trypsinogen into trypsin triggers a signaling cascade that causes injury to pancreatic cells. In pancreatic duct cells (left), trypsin is involved in the activation of coagulation factor II thrombin receptor (F2R) like trypsin receptor 1 (F2RL1). This G-protein coupled trypsin receptor influences the signaling of TGFβ receptor 2 (TGFBR2) or of Smad2/3, which is an intracellular signal transducer and transcriptional modulator activated by TGF-beta. Increased expression of TGFβ or its receptors triggers a signaling cascade via Smad2/3 processes such as epithelial mesenchymal transition (EMT), angiogenesis, and metastasis, which are associated with cancer progression.
Paper: Riproximin Exhibits Diversity in Sugar Binding, and Modulates some Metastasis-Related Proteins with Lectin like Properties in Pancreatic Ductal Adenocarcinoma. Micah N. Sagini, et al. Front Pharmacol. 2020;11:549804. PMC7734336, F7
Pathway figure: Elements of the SPINK1 pathway are involved in PDAC progression
